His_leader regulon
Shewanella pealeana ATCC 700345, RegPrecise 3

Biological process: Histidine biosynthesis
Regulator family: RF00514
Regulog: His_leader - Shewanellaceae
Regulator type: RNA regulatory element
Size: 8 genes in 1 operons
Method: comparative genomics reconstruction; positions are relative to the first gene's start codon

Regulated operons:
Operon hisG-hisD-hisC-hisB-hisH-hisA-hisF-hisI
  Element: CATCATCATCACCAT... at -175 (score 53.8)
  hisG (Spea_2456): ATP phosphoribosyltransferase (EC 2.4.2.17)
  hisD (Spea_2457): Histidinol dehydrogenase (EC 1.1.1.23)
  hisC (Spea_2458): Histidinol-phosphate aminotransferase (EC 2.6.1.9)
  hisB (Spea_2459): Histidinol-phosphatase (EC 3.1.3.15) / Imidazoleglycerol-phosphate dehydratase (EC 4.2.1.19)
  hisH (Spea_2460): Imidazole glycerol phosphate synthase amidotransferase subunit (EC 2.4.2.-)
  hisA (Spea_2461): Phosphoribosylformimino-5-aminoimidazole carboxamide ribotide isomerase (EC 5.3.1.16)
  hisF (Spea_2462): Imidazole glycerol phosphate synthase cyclase subunit (EC 4.1.3.-)
  hisI (Spea_2463): Phosphoribosyl-AMP cyclohydrolase (EC 3.5.4.19) / Phosphoribosyl-ATP pyrophosphatase (EC 3.6.1.31)
